Ponatinib Drug Metabolism Action Pathway (PW145878)

Organism: Homo sapiens
Category: Drug Action

Compounds and other labels in the diagram
Ponatinib